ponasterone A
Daphnia magna, Comparative Toxicogenomics Database, MeSH C008999

Ponasterone A results in decreased expression of mRNA:
- ECR, VTG2 (PMID 21216345)
